SGK1: innate immunity interactions
Curated in InnateDB. Organism: Homo sapiens.

CTNNB1 physically interacts with SGK1 (physical interaction; SGK1 dna). chromatin immunoprecipitation assays, epithelial cell, colorectal adenocarcinoma cell line, PMID 15735679; cross-linking study, PMID 15735679
Complex of 3 interactors (phosphorylation reaction). protein kinase assay, embryonic fibroblast cell line, PMID 18925875
Complex of 3 interactors (phosphorylation reaction). protein kinase assay, kidney cell line, PMID 18925875
IKBKB physically interacts with SGK1 (physical interaction). coimmunoprecipitation, epithelial cell, breast adenocarcinoma cell line, PMID 15695387
IKBKG interacts with SGK1 (physical association). protein array, PMID 20098747
NR3C2 interacts with SGK1 (physical association; SGK1 dna). chromatin immunoprecipitation assay, epithelial cell, embryonic kidney cell line, PMID 25707758
Phosphorylation of CARHSP1 by SGK1 (phosphorylation reaction; SGK1 as enzyme, CARHSP1 as enzyme target). in-gel kinase assay, PMID 15910284; protein kinase assay, PMID 15910284
Phosphorylation of IKBKB by SGK1 (phosphorylation; IKBKB as enzyme target, SGK1 as enzyme). in-gel kinase assay, PMID 15695387
Phosphorylation of CDKN1B by SGK1 (phosphorylation reaction; SGK1 as enzyme, CDKN1B as enzyme target). in-gel kinase assay, PMID 18570873
Phosphorylation of MAP3K3 by SGK1 (phosphorylation reaction; SGK1 as enzyme, MAP3K3 as enzyme target). in-gel kinase assay, PMID 12761204
Phosphorylation of CSDC2 by SGK1 (phosphorylation reaction; SGK1 as enzyme, CSDC2 as enzyme target). in-gel kinase assay, PMID 15910284; protein kinase assay, PMID 15910284
Phosphorylation of SGK1 by MTOR (phosphorylation reaction; MTOR as enzyme, SGK1 as enzyme target). in-gel kinase assay, epithelial cell, melanoma cell line, PMID 18570873